Pathway figure: Comparison of prokaryotic protoporphyrin-dependent (PPD) and coproporphyrin-dependent (CPD) heme biosynthesis pathways
Paper: The terminal heme synthetic enzyme, coproheme decarboxylase, negatively regulates heme uptake in Mycobacterium tuberculosis. Rebecca K. Donegan, et al. J Biol Chem. 2026 Mar;302(3). PMC12962153, F1
Candidate Homo sapiens genes, from OCR of the figure and alias matching: HMBS, UROS, UROD, CPD

Caption: A comparison of prokaryotic protoporphyrin-dependent (PPD) and coproporphyrin-dependent (CPD) heme biosynthesis pathways. Plants and most bacteria initiate heme synthesis using the C5 pathway, which makes aminolevulinic acid (ALA) reductively from glutamyl-tRNA. ALA is subsequently condensed, dehydrated, and decarboxylated to form coproporphyrinogen III (Copro’gen). The PPD pathway is used by Gram-negative bacteria and eukaryotes to make heme from coproporphyrinogen. The CPD pathway is only found in Bacillota and Actinomycetota, including mycobacteria. The figure is adapted from Ref. (4)
